SNAPIN (SNAP-associated protein)
Signalling relations curated in SPIKE. Organism: Homo sapiens.

- Interacts with: LRP12 (Y2H) [PMID 17145710]; VOPP1 (Y2H) [PMID 16169070]; LAMB2 (Y2H) [PMID 16169070]; HAP1 (IP) [PMID 16169070, 16713569]; EEF1G (IP) [PMID 16169070]; BLOC1S4 (Y2H) [PMID 17145710]; IMMT (IP) [PMID 16169070, 16713569]; KAT7 (IP) [PMID 16169070]; DDR1 (IP) [PMID 16169070]; SMAD2 (Y2H) [PMID 15231748]; ST7 (Y2H) [PMID 12809483]; MAPK14 (Y2H) [PMID 18624398]; SPAG5 (IP) [PMID 16169070, 16713569]; CCNH (Y2H) [PMID 16169070]; KAT5 (IP) [PMID 16169070]; BLOC1S1 (Y2H) [PMID 15102850, 17145710]; BLOC1S2 (Y2H) [PMID 15102850, 17145710]; BLOC1S6 (Y2H) [PMID 15102850, 17145710]; GPRASP1 (IP) [PMID 16169070]; KIF5C (IP) [PMID 16169070]; BLOC1S3 (Y2H) [PMID 15102850, 17145710]; PIK3R4 (Y2H) [PMID 16169070]; DTNBP1 (Y2H) [PMID 15102850, 17145710]; ELP1 (IP) [PMID 16169070]; LAMC1 (IP) [PMID 16169070]